Dexamethasone (part 30 of 41)
Homo sapiens, Comparative Toxicogenomics Database, MeSH D003907

- [INS protein co-treated with Dexamethasone co-treated with 1-Methyl-3-isobutylxanthine co-treated with Indomethacin co-treated with bisphenol S] results in decreased expression of LDB1 mRNA (PMID 28628672)
- [INS protein co-treated with Dexamethasone co-treated with 1-Methyl-3-isobutylxanthine co-treated with Indomethacin co-treated with bisphenol S] results in decreased expression of LINC00265 mRNA (PMID 28628672)
- [INS protein co-treated with Dexamethasone co-treated with 1-Methyl-3-isobutylxanthine co-treated with Indomethacin co-treated with bisphenol S] results in decreased expression of LINC00312 mRNA (PMID 28628672)
- [INS protein co-treated with Dexamethasone co-treated with 1-Methyl-3-isobutylxanthine co-treated with Indomethacin co-treated with bisphenol S] results in decreased expression of LINC00597 mRNA (PMID 28628672)
- [INS protein co-treated with Dexamethasone co-treated with 1-Methyl-3-isobutylxanthine co-treated with Indomethacin co-treated with bisphenol S] results in decreased expression of LINC01000 mRNA (PMID 28628672)
- [INS protein co-treated with Dexamethasone co-treated with 1-Methyl-3-isobutylxanthine co-treated with Indomethacin co-treated with bisphenol S] results in decreased expression of LINC01554 mRNA (PMID 28628672)
- [INS protein co-treated with Dexamethasone co-treated with 1-Methyl-3-isobutylxanthine co-treated with Indomethacin co-treated with bisphenol S] results in decreased expression of LMNA mRNA (PMID 28628672)
- [INS protein co-treated with Dexamethasone co-treated with 1-Methyl-3-isobutylxanthine co-treated with Indomethacin co-treated with bisphenol S] results in decreased expression of LONRF2 mRNA (PMID 28628672)
- [INS protein co-treated with Dexamethasone co-treated with 1-Methyl-3-isobutylxanthine co-treated with Indomethacin co-treated with bisphenol S] results in decreased expression of LRP1 mRNA (PMID 28628672)
- [INS protein co-treated with Dexamethasone co-treated with 1-Methyl-3-isobutylxanthine co-treated with Indomethacin co-treated with bisphenol S] results in decreased expression of LRRC37A2 mRNA (PMID 28628672)
- [INS protein co-treated with Dexamethasone co-treated with 1-Methyl-3-isobutylxanthine co-treated with Indomethacin co-treated with bisphenol S] results in decreased expression of LRWD1 mRNA (PMID 28628672)
- [INS protein co-treated with Dexamethasone co-treated with 1-Methyl-3-isobutylxanthine co-treated with Indomethacin co-treated with bisphenol S] results in decreased expression of LTBP1 mRNA (PMID 28628672)
- [INS protein co-treated with Dexamethasone co-treated with 1-Methyl-3-isobutylxanthine co-treated with Indomethacin co-treated with bisphenol S] results in decreased expression of LUC7L mRNA (PMID 28628672)
- [INS protein co-treated with Dexamethasone co-treated with 1-Methyl-3-isobutylxanthine co-treated with Indomethacin co-treated with bisphenol S] results in decreased expression of LY6K mRNA (PMID 28628672)
- [INS protein co-treated with Dexamethasone co-treated with 1-Methyl-3-isobutylxanthine co-treated with Indomethacin co-treated with bisphenol S] results in decreased expression of LYG1 mRNA (PMID 28628672)
- [INS protein co-treated with Dexamethasone co-treated with 1-Methyl-3-isobutylxanthine co-treated with Indomethacin co-treated with bisphenol S] results in decreased expression of MAB21L1 mRNA (PMID 28628672)
- [INS protein co-treated with Dexamethasone co-treated with 1-Methyl-3-isobutylxanthine co-treated with Indomethacin co-treated with bisphenol S] results in decreased expression of MACF1 mRNA (PMID 28628672)
- [INS protein co-treated with Dexamethasone co-treated with 1-Methyl-3-isobutylxanthine co-treated with Indomethacin co-treated with bisphenol S] results in decreased expression of MACROH2A1 mRNA (PMID 28628672)
- [INS protein co-treated with Dexamethasone co-treated with 1-Methyl-3-isobutylxanthine co-treated with Indomethacin co-treated with bisphenol S] results in decreased expression of MALAT1 mRNA (PMID 28628672)
- [INS protein co-treated with Dexamethasone co-treated with 1-Methyl-3-isobutylxanthine co-treated with Indomethacin co-treated with bisphenol S] results in decreased expression of MAP1A mRNA (PMID 28628672)
- [INS protein co-treated with Dexamethasone co-treated with 1-Methyl-3-isobutylxanthine co-treated with Indomethacin co-treated with bisphenol S] results in decreased expression of MAP3K10 mRNA (PMID 28628672)
- [INS protein co-treated with Dexamethasone co-treated with 1-Methyl-3-isobutylxanthine co-treated with Indomethacin co-treated with bisphenol S] results in decreased expression of MAPKBP1 mRNA (PMID 28628672)
- [INS protein co-treated with Dexamethasone co-treated with 1-Methyl-3-isobutylxanthine co-treated with Indomethacin co-treated with bisphenol S] results in decreased expression of MAST4 mRNA (PMID 28628672)
- [INS protein co-treated with Dexamethasone co-treated with 1-Methyl-3-isobutylxanthine co-treated with Indomethacin co-treated with bisphenol S] results in decreased expression of MASTL mRNA (PMID 28628672)
- [INS protein co-treated with Dexamethasone co-treated with 1-Methyl-3-isobutylxanthine co-treated with Indomethacin co-treated with bisphenol S] results in decreased expression of MCFD2 mRNA (PMID 28628672)
- [INS protein co-treated with Dexamethasone co-treated with 1-Methyl-3-isobutylxanthine co-treated with Indomethacin co-treated with bisphenol S] results in decreased expression of MCOLN1 mRNA (PMID 28628672)
- [INS protein co-treated with Dexamethasone co-treated with 1-Methyl-3-isobutylxanthine co-treated with Indomethacin co-treated with bisphenol S] results in decreased expression of MDN1 mRNA (PMID 28628672)
- [INS protein co-treated with Dexamethasone co-treated with 1-Methyl-3-isobutylxanthine co-treated with Indomethacin co-treated with bisphenol S] results in decreased expression of METTL21A mRNA (PMID 28628672)
- [INS protein co-treated with Dexamethasone co-treated with 1-Methyl-3-isobutylxanthine co-treated with Indomethacin co-treated with bisphenol S] results in decreased expression of MICALL2 mRNA (PMID 28628672)
- [INS protein co-treated with Dexamethasone co-treated with 1-Methyl-3-isobutylxanthine co-treated with Indomethacin co-treated with bisphenol S] results in decreased expression of MOGAT1 mRNA (PMID 28628672)
- [INS protein co-treated with Dexamethasone co-treated with 1-Methyl-3-isobutylxanthine co-treated with Indomethacin co-treated with bisphenol S] results in decreased expression of MOGS mRNA (PMID 28628672)
- [INS protein co-treated with Dexamethasone co-treated with 1-Methyl-3-isobutylxanthine co-treated with Indomethacin co-treated with bisphenol S] results in decreased expression of MOSMO mRNA (PMID 28628672)
- [INS protein co-treated with Dexamethasone co-treated with 1-Methyl-3-isobutylxanthine co-treated with Indomethacin co-treated with bisphenol S] results in decreased expression of MRFAP1 mRNA (PMID 28628672)
- [INS protein co-treated with Dexamethasone co-treated with 1-Methyl-3-isobutylxanthine co-treated with Indomethacin co-treated with bisphenol S] results in decreased expression of MRPL42P5 mRNA (PMID 28628672)
- [INS protein co-treated with Dexamethasone co-treated with 1-Methyl-3-isobutylxanthine co-treated with Indomethacin co-treated with bisphenol S] results in decreased expression of MRPS6 mRNA (PMID 28628672)
- [INS protein co-treated with Dexamethasone co-treated with 1-Methyl-3-isobutylxanthine co-treated with Indomethacin co-treated with bisphenol S] results in decreased expression of MSH3 mRNA (PMID 28628672)
- [INS protein co-treated with Dexamethasone co-treated with 1-Methyl-3-isobutylxanthine co-treated with Indomethacin co-treated with bisphenol S] results in decreased expression of MSTO1 mRNA (PMID 28628672)
- [INS protein co-treated with Dexamethasone co-treated with 1-Methyl-3-isobutylxanthine co-treated with Indomethacin co-treated with bisphenol S] results in decreased expression of MT2A mRNA (PMID 28628672)
- [INS protein co-treated with Dexamethasone co-treated with 1-Methyl-3-isobutylxanthine co-treated with Indomethacin co-treated with bisphenol S] results in decreased expression of MTG2 mRNA (PMID 28628672)
- [INS protein co-treated with Dexamethasone co-treated with 1-Methyl-3-isobutylxanthine co-treated with Indomethacin co-treated with bisphenol S] results in decreased expression of MTMR9LP mRNA (PMID 28628672)
- [INS protein co-treated with Dexamethasone co-treated with 1-Methyl-3-isobutylxanthine co-treated with Indomethacin co-treated with bisphenol S] results in decreased expression of MXD4 mRNA (PMID 28628672)
- [INS protein co-treated with Dexamethasone co-treated with 1-Methyl-3-isobutylxanthine co-treated with Indomethacin co-treated with bisphenol S] results in decreased expression of MYCBP2 mRNA (PMID 28628672)
- [INS protein co-treated with Dexamethasone co-treated with 1-Methyl-3-isobutylxanthine co-treated with Indomethacin co-treated with bisphenol S] results in decreased expression of MYO19 mRNA (PMID 28628672)
- [INS protein co-treated with Dexamethasone co-treated with 1-Methyl-3-isobutylxanthine co-treated with Indomethacin co-treated with bisphenol S] results in decreased expression of MYO1C mRNA (PMID 28628672)
- [INS protein co-treated with Dexamethasone co-treated with 1-Methyl-3-isobutylxanthine co-treated with Indomethacin co-treated with bisphenol S] results in decreased expression of MYO5A mRNA (PMID 28628672)
- [INS protein co-treated with Dexamethasone co-treated with 1-Methyl-3-isobutylxanthine co-treated with Indomethacin co-treated with bisphenol S] results in decreased expression of MYO9A mRNA (PMID 28628672)
- [INS protein co-treated with Dexamethasone co-treated with 1-Methyl-3-isobutylxanthine co-treated with Indomethacin co-treated with bisphenol S] results in decreased expression of MYOF mRNA (PMID 28628672)
- [INS protein co-treated with Dexamethasone co-treated with 1-Methyl-3-isobutylxanthine co-treated with Indomethacin co-treated with bisphenol S] results in decreased expression of MYPN mRNA (PMID 28628672)
- [INS protein co-treated with Dexamethasone co-treated with 1-Methyl-3-isobutylxanthine co-treated with Indomethacin co-treated with bisphenol S] results in decreased expression of NABP1 mRNA (PMID 28628672)
- [INS protein co-treated with Dexamethasone co-treated with 1-Methyl-3-isobutylxanthine co-treated with Indomethacin co-treated with bisphenol S] results in decreased expression of NAV1 mRNA (PMID 28628672)
- [INS protein co-treated with Dexamethasone co-treated with 1-Methyl-3-isobutylxanthine co-treated with Indomethacin co-treated with bisphenol S] results in decreased expression of NBPF10 mRNA (PMID 28628672)
- [INS protein co-treated with Dexamethasone co-treated with 1-Methyl-3-isobutylxanthine co-treated with Indomethacin co-treated with bisphenol S] results in decreased expression of NBPF14 mRNA (PMID 28628672)
- [INS protein co-treated with Dexamethasone co-treated with 1-Methyl-3-isobutylxanthine co-treated with Indomethacin co-treated with bisphenol S] results in decreased expression of NBPF3 mRNA (PMID 28628672)
- [INS protein co-treated with Dexamethasone co-treated with 1-Methyl-3-isobutylxanthine co-treated with Indomethacin co-treated with bisphenol S] results in decreased expression of NCEH1 mRNA (PMID 28628672)
- [INS protein co-treated with Dexamethasone co-treated with 1-Methyl-3-isobutylxanthine co-treated with Indomethacin co-treated with bisphenol S] results in decreased expression of NCOR1 mRNA (PMID 28628672)
- [INS protein co-treated with Dexamethasone co-treated with 1-Methyl-3-isobutylxanthine co-treated with Indomethacin co-treated with bisphenol S] results in decreased expression of NCOR2 mRNA (PMID 28628672)
- [INS protein co-treated with Dexamethasone co-treated with 1-Methyl-3-isobutylxanthine co-treated with Indomethacin co-treated with bisphenol S] results in decreased expression of NDC80 mRNA (PMID 28628672)
- [INS protein co-treated with Dexamethasone co-treated with 1-Methyl-3-isobutylxanthine co-treated with Indomethacin co-treated with bisphenol S] results in decreased expression of NDUFB9 mRNA (PMID 28628672)
- [INS protein co-treated with Dexamethasone co-treated with 1-Methyl-3-isobutylxanthine co-treated with Indomethacin co-treated with bisphenol S] results in decreased expression of NDUFS1 mRNA (PMID 28628672)
- [INS protein co-treated with Dexamethasone co-treated with 1-Methyl-3-isobutylxanthine co-treated with Indomethacin co-treated with bisphenol S] results in decreased expression of NET1 mRNA (PMID 28628672)
- [INS protein co-treated with Dexamethasone co-treated with 1-Methyl-3-isobutylxanthine co-treated with Indomethacin co-treated with bisphenol S] results in decreased expression of NFAT5 mRNA (PMID 28628672)
- [INS protein co-treated with Dexamethasone co-treated with 1-Methyl-3-isobutylxanthine co-treated with Indomethacin co-treated with bisphenol S] results in decreased expression of NFS1 mRNA (PMID 28628672)
- [INS protein co-treated with Dexamethasone co-treated with 1-Methyl-3-isobutylxanthine co-treated with Indomethacin co-treated with bisphenol S] results in decreased expression of NINL mRNA (PMID 28628672)
- [INS protein co-treated with Dexamethasone co-treated with 1-Methyl-3-isobutylxanthine co-treated with Indomethacin co-treated with bisphenol S] results in decreased expression of NKTR mRNA (PMID 28628672)
- [INS protein co-treated with Dexamethasone co-treated with 1-Methyl-3-isobutylxanthine co-treated with Indomethacin co-treated with bisphenol S] results in decreased expression of NOP56P2 mRNA (PMID 28628672)
- [INS protein co-treated with Dexamethasone co-treated with 1-Methyl-3-isobutylxanthine co-treated with Indomethacin co-treated with bisphenol S] results in decreased expression of NOTCH2 mRNA (PMID 28628672)
- [INS protein co-treated with Dexamethasone co-treated with 1-Methyl-3-isobutylxanthine co-treated with Indomethacin co-treated with bisphenol S] results in decreased expression of NOTCH2NLA mRNA (PMID 28628672)
- [INS protein co-treated with Dexamethasone co-treated with 1-Methyl-3-isobutylxanthine co-treated with Indomethacin co-treated with bisphenol S] results in decreased expression of NPFF mRNA (PMID 28628672)
- [INS protein co-treated with Dexamethasone co-treated with 1-Methyl-3-isobutylxanthine co-treated with Indomethacin co-treated with bisphenol S] results in decreased expression of NPHS2 mRNA (PMID 28628672)
- [INS protein co-treated with Dexamethasone co-treated with 1-Methyl-3-isobutylxanthine co-treated with Indomethacin co-treated with bisphenol S] results in decreased expression of NPIPA1 mRNA (PMID 28628672)
- [INS protein co-treated with Dexamethasone co-treated with 1-Methyl-3-isobutylxanthine co-treated with Indomethacin co-treated with bisphenol S] results in decreased expression of NPIPB15 mRNA (PMID 28628672)
- [INS protein co-treated with Dexamethasone co-treated with 1-Methyl-3-isobutylxanthine co-treated with Indomethacin co-treated with bisphenol S] results in decreased expression of NPIPB1P mRNA (PMID 28628672)
- [INS protein co-treated with Dexamethasone co-treated with 1-Methyl-3-isobutylxanthine co-treated with Indomethacin co-treated with bisphenol S] results in decreased expression of NPIPB3 mRNA (PMID 28628672)
- [INS protein co-treated with Dexamethasone co-treated with 1-Methyl-3-isobutylxanthine co-treated with Indomethacin co-treated with bisphenol S] results in decreased expression of NPIPB5 mRNA (PMID 28628672)
- [INS protein co-treated with Dexamethasone co-treated with 1-Methyl-3-isobutylxanthine co-treated with Indomethacin co-treated with bisphenol S] results in decreased expression of NPIPB7 mRNA (PMID 28628672)
- [INS protein co-treated with Dexamethasone co-treated with 1-Methyl-3-isobutylxanthine co-treated with Indomethacin co-treated with bisphenol S] results in decreased expression of NSUN5 mRNA (PMID 28628672)
- [INS protein co-treated with Dexamethasone co-treated with 1-Methyl-3-isobutylxanthine co-treated with Indomethacin co-treated with bisphenol S] results in decreased expression of NSUN5P1 mRNA (PMID 28628672)
- [INS protein co-treated with Dexamethasone co-treated with 1-Methyl-3-isobutylxanthine co-treated with Indomethacin co-treated with bisphenol S] results in decreased expression of NXF1 mRNA (PMID 28628672)
- [INS protein co-treated with Dexamethasone co-treated with 1-Methyl-3-isobutylxanthine co-treated with Indomethacin co-treated with bisphenol S] results in decreased expression of OBSL1 mRNA (PMID 28628672)
- [INS protein co-treated with Dexamethasone co-treated with 1-Methyl-3-isobutylxanthine co-treated with Indomethacin co-treated with bisphenol S] results in decreased expression of OGA mRNA (PMID 28628672)
- [INS protein co-treated with Dexamethasone co-treated with 1-Methyl-3-isobutylxanthine co-treated with Indomethacin co-treated with bisphenol S] results in decreased expression of OGG1 mRNA (PMID 28628672)
- [INS protein co-treated with Dexamethasone co-treated with 1-Methyl-3-isobutylxanthine co-treated with Indomethacin co-treated with bisphenol S] results in decreased expression of OR10J5 mRNA (PMID 28628672)
- [INS protein co-treated with Dexamethasone co-treated with 1-Methyl-3-isobutylxanthine co-treated with Indomethacin co-treated with bisphenol S] results in decreased expression of OR7E91P mRNA (PMID 28628672)
- [INS protein co-treated with Dexamethasone co-treated with 1-Methyl-3-isobutylxanthine co-treated with Indomethacin co-treated with bisphenol S] results in decreased expression of ORC2 mRNA (PMID 28628672)
- [INS protein co-treated with Dexamethasone co-treated with 1-Methyl-3-isobutylxanthine co-treated with Indomethacin co-treated with bisphenol S] results in decreased expression of ORC6 mRNA (PMID 28628672)
- [INS protein co-treated with Dexamethasone co-treated with 1-Methyl-3-isobutylxanthine co-treated with Indomethacin co-treated with bisphenol S] results in decreased expression of ORM1 mRNA (PMID 28628672)
- [INS protein co-treated with Dexamethasone co-treated with 1-Methyl-3-isobutylxanthine co-treated with Indomethacin co-treated with bisphenol S] results in decreased expression of OSR2 mRNA (PMID 28628672)
- [INS protein co-treated with Dexamethasone co-treated with 1-Methyl-3-isobutylxanthine co-treated with Indomethacin co-treated with bisphenol S] results in decreased expression of PABPC1 mRNA (PMID 28628672)
- [INS protein co-treated with Dexamethasone co-treated with 1-Methyl-3-isobutylxanthine co-treated with Indomethacin co-treated with bisphenol S] results in decreased expression of PARPBP mRNA (PMID 28628672)
- [INS protein co-treated with Dexamethasone co-treated with 1-Methyl-3-isobutylxanthine co-treated with Indomethacin co-treated with bisphenol S] results in decreased expression of PCDHGA12 mRNA (PMID 28628672)
- [INS protein co-treated with Dexamethasone co-treated with 1-Methyl-3-isobutylxanthine co-treated with Indomethacin co-treated with bisphenol S] results in decreased expression of PCDHGA2 mRNA (PMID 28628672)
- [INS protein co-treated with Dexamethasone co-treated with 1-Methyl-3-isobutylxanthine co-treated with Indomethacin co-treated with bisphenol S] results in decreased expression of PCDHGA3 mRNA (PMID 28628672)
- [INS protein co-treated with Dexamethasone co-treated with 1-Methyl-3-isobutylxanthine co-treated with Indomethacin co-treated with bisphenol S] results in decreased expression of PDCD6IP mRNA (PMID 28628672)
- [INS protein co-treated with Dexamethasone co-treated with 1-Methyl-3-isobutylxanthine co-treated with Indomethacin co-treated with bisphenol S] results in decreased expression of PDCD7 mRNA (PMID 28628672)
- [INS protein co-treated with Dexamethasone co-treated with 1-Methyl-3-isobutylxanthine co-treated with Indomethacin co-treated with bisphenol S] results in decreased expression of PDXDC2P mRNA (PMID 28628672)
- [INS protein co-treated with Dexamethasone co-treated with 1-Methyl-3-isobutylxanthine co-treated with Indomethacin co-treated with bisphenol S] results in decreased expression of PDZD8 mRNA (PMID 28628672)
- [INS protein co-treated with Dexamethasone co-treated with 1-Methyl-3-isobutylxanthine co-treated with Indomethacin co-treated with bisphenol S] results in decreased expression of PGBD3 mRNA (PMID 28628672)
- [INS protein co-treated with Dexamethasone co-treated with 1-Methyl-3-isobutylxanthine co-treated with Indomethacin co-treated with bisphenol S] results in decreased expression of PGGHG mRNA (PMID 28628672)
- [INS protein co-treated with Dexamethasone co-treated with 1-Methyl-3-isobutylxanthine co-treated with Indomethacin co-treated with bisphenol S] results in decreased expression of PHF19 mRNA (PMID 28628672)
- [INS protein co-treated with Dexamethasone co-treated with 1-Methyl-3-isobutylxanthine co-treated with Indomethacin co-treated with bisphenol S] results in decreased expression of PHF20L1 mRNA (PMID 28628672)
- [INS protein co-treated with Dexamethasone co-treated with 1-Methyl-3-isobutylxanthine co-treated with Indomethacin co-treated with bisphenol S] results in decreased expression of PHLDB1 mRNA (PMID 28628672)
- [INS protein co-treated with Dexamethasone co-treated with 1-Methyl-3-isobutylxanthine co-treated with Indomethacin co-treated with bisphenol S] results in decreased expression of PIAS1 mRNA (PMID 28628672)
- [INS protein co-treated with Dexamethasone co-treated with 1-Methyl-3-isobutylxanthine co-treated with Indomethacin co-treated with bisphenol S] results in decreased expression of PICALM mRNA (PMID 28628672)
- [INS protein co-treated with Dexamethasone co-treated with 1-Methyl-3-isobutylxanthine co-treated with Indomethacin co-treated with bisphenol S] results in decreased expression of PILRA mRNA (PMID 28628672)
- [INS protein co-treated with Dexamethasone co-treated with 1-Methyl-3-isobutylxanthine co-treated with Indomethacin co-treated with bisphenol S] results in decreased expression of PKD1 mRNA (PMID 28628672)
- [INS protein co-treated with Dexamethasone co-treated with 1-Methyl-3-isobutylxanthine co-treated with Indomethacin co-treated with bisphenol S] results in decreased expression of PLAT mRNA (PMID 28628672)
- [INS protein co-treated with Dexamethasone co-treated with 1-Methyl-3-isobutylxanthine co-treated with Indomethacin co-treated with bisphenol S] results in decreased expression of PLCB1 mRNA (PMID 28628672)
- [INS protein co-treated with Dexamethasone co-treated with 1-Methyl-3-isobutylxanthine co-treated with Indomethacin co-treated with bisphenol S] results in decreased expression of PLEC mRNA (PMID 28628672)
- [INS protein co-treated with Dexamethasone co-treated with 1-Methyl-3-isobutylxanthine co-treated with Indomethacin co-treated with bisphenol S] results in decreased expression of PLEKHA1 mRNA (PMID 28628672)
- [INS protein co-treated with Dexamethasone co-treated with 1-Methyl-3-isobutylxanthine co-treated with Indomethacin co-treated with bisphenol S] results in decreased expression of PLIN3 mRNA (PMID 28628672)
- [INS protein co-treated with Dexamethasone co-treated with 1-Methyl-3-isobutylxanthine co-treated with Indomethacin co-treated with bisphenol S] results in decreased expression of PLIN5 mRNA (PMID 28628672)
- [INS protein co-treated with Dexamethasone co-treated with 1-Methyl-3-isobutylxanthine co-treated with Indomethacin co-treated with bisphenol S] results in decreased expression of PLXNA4 mRNA (PMID 28628672)
- [INS protein co-treated with Dexamethasone co-treated with 1-Methyl-3-isobutylxanthine co-treated with Indomethacin co-treated with bisphenol S] results in decreased expression of PLXNB1 mRNA (PMID 28628672)
- [INS protein co-treated with Dexamethasone co-treated with 1-Methyl-3-isobutylxanthine co-treated with Indomethacin co-treated with bisphenol S] results in decreased expression of PMS2P5 mRNA (PMID 28628672)
- [INS protein co-treated with Dexamethasone co-treated with 1-Methyl-3-isobutylxanthine co-treated with Indomethacin co-treated with bisphenol S] results in decreased expression of PNPLA3 mRNA (PMID 28628672)
- [INS protein co-treated with Dexamethasone co-treated with 1-Methyl-3-isobutylxanthine co-treated with Indomethacin co-treated with bisphenol S] results in decreased expression of POLD1 mRNA (PMID 28628672)
- [INS protein co-treated with Dexamethasone co-treated with 1-Methyl-3-isobutylxanthine co-treated with Indomethacin co-treated with bisphenol S] results in decreased expression of POLH mRNA (PMID 28628672)
- [INS protein co-treated with Dexamethasone co-treated with 1-Methyl-3-isobutylxanthine co-treated with Indomethacin co-treated with bisphenol S] results in decreased expression of POLR3H mRNA (PMID 28628672)
- [INS protein co-treated with Dexamethasone co-treated with 1-Methyl-3-isobutylxanthine co-treated with Indomethacin co-treated with bisphenol S] results in decreased expression of POM121L8P mRNA (PMID 28628672)
- [INS protein co-treated with Dexamethasone co-treated with 1-Methyl-3-isobutylxanthine co-treated with Indomethacin co-treated with bisphenol S] results in decreased expression of POM121 mRNA (PMID 28628672)
- [INS protein co-treated with Dexamethasone co-treated with 1-Methyl-3-isobutylxanthine co-treated with Indomethacin co-treated with bisphenol S] results in decreased expression of POP1 mRNA (PMID 28628672)
- [INS protein co-treated with Dexamethasone co-treated with 1-Methyl-3-isobutylxanthine co-treated with Indomethacin co-treated with bisphenol S] results in decreased expression of POU2F1 mRNA (PMID 28628672)
- [INS protein co-treated with Dexamethasone co-treated with 1-Methyl-3-isobutylxanthine co-treated with Indomethacin co-treated with bisphenol S] results in decreased expression of POU5F1 mRNA (PMID 28628672)
- [INS protein co-treated with Dexamethasone co-treated with 1-Methyl-3-isobutylxanthine co-treated with Indomethacin co-treated with bisphenol S] results in decreased expression of PPARGC1A mRNA (PMID 28628672)
- [INS protein co-treated with Dexamethasone co-treated with 1-Methyl-3-isobutylxanthine co-treated with Indomethacin co-treated with bisphenol S] results in decreased expression of PPP1R3F mRNA (PMID 28628672)
- [INS protein co-treated with Dexamethasone co-treated with 1-Methyl-3-isobutylxanthine co-treated with Indomethacin co-treated with bisphenol S] results in decreased expression of PPP3CA mRNA (PMID 28628672)
- [INS protein co-treated with Dexamethasone co-treated with 1-Methyl-3-isobutylxanthine co-treated with Indomethacin co-treated with bisphenol S] results in decreased expression of PPT2 mRNA (PMID 28628672)
- [INS protein co-treated with Dexamethasone co-treated with 1-Methyl-3-isobutylxanthine co-treated with Indomethacin co-treated with bisphenol S] results in decreased expression of PRINS mRNA (PMID 28628672)
- [INS protein co-treated with Dexamethasone co-treated with 1-Methyl-3-isobutylxanthine co-treated with Indomethacin co-treated with bisphenol S] results in decreased expression of PRKAG2 mRNA (PMID 28628672)
- [INS protein co-treated with Dexamethasone co-treated with 1-Methyl-3-isobutylxanthine co-treated with Indomethacin co-treated with bisphenol S] results in decreased expression of PRKY mRNA (PMID 28628672)
- [INS protein co-treated with Dexamethasone co-treated with 1-Methyl-3-isobutylxanthine co-treated with Indomethacin co-treated with bisphenol S] results in decreased expression of PRRX2 mRNA (PMID 28628672)
- [INS protein co-treated with Dexamethasone co-treated with 1-Methyl-3-isobutylxanthine co-treated with Indomethacin co-treated with bisphenol S] results in decreased expression of PSMD2 mRNA (PMID 28628672)
- [INS protein co-treated with Dexamethasone co-treated with 1-Methyl-3-isobutylxanthine co-treated with Indomethacin co-treated with bisphenol S] results in decreased expression of PTGER2 mRNA (PMID 28628672)
- [INS protein co-treated with Dexamethasone co-treated with 1-Methyl-3-isobutylxanthine co-treated with Indomethacin co-treated with bisphenol S] results in decreased expression of PTMA mRNA (PMID 28628672)
- [INS protein co-treated with Dexamethasone co-treated with 1-Methyl-3-isobutylxanthine co-treated with Indomethacin co-treated with bisphenol S] results in decreased expression of PTPN14 mRNA (PMID 28628672)
- [INS protein co-treated with Dexamethasone co-treated with 1-Methyl-3-isobutylxanthine co-treated with Indomethacin co-treated with bisphenol S] results in decreased expression of RACGAP1 mRNA (PMID 28628672)
- [INS protein co-treated with Dexamethasone co-treated with 1-Methyl-3-isobutylxanthine co-treated with Indomethacin co-treated with bisphenol S] results in decreased expression of RAD51-AS1 mRNA (PMID 28628672)
- [INS protein co-treated with Dexamethasone co-treated with 1-Methyl-3-isobutylxanthine co-treated with Indomethacin co-treated with bisphenol S] results in decreased expression of RAD52 mRNA (PMID 28628672)
- [INS protein co-treated with Dexamethasone co-treated with 1-Methyl-3-isobutylxanthine co-treated with Indomethacin co-treated with bisphenol S] results in decreased expression of RAD54L2 mRNA (PMID 28628672)
- [INS protein co-treated with Dexamethasone co-treated with 1-Methyl-3-isobutylxanthine co-treated with Indomethacin co-treated with bisphenol S] results in decreased expression of RAMP1 mRNA (PMID 28628672)
- [INS protein co-treated with Dexamethasone co-treated with 1-Methyl-3-isobutylxanthine co-treated with Indomethacin co-treated with bisphenol S] results in decreased expression of RASGRP2 mRNA (PMID 28628672)
- [INS protein co-treated with Dexamethasone co-treated with 1-Methyl-3-isobutylxanthine co-treated with Indomethacin co-treated with bisphenol S] results in decreased expression of RBFOX2 mRNA (PMID 28628672)
- [INS protein co-treated with Dexamethasone co-treated with 1-Methyl-3-isobutylxanthine co-treated with Indomethacin co-treated with bisphenol S] results in decreased expression of RBM25 mRNA (PMID 28628672)
